RNU6-1 (Homo sapiens): relations recorded in Comparative Toxicogenomics Database

RNU6-1 is affected by chloropicrin [PMID 26352163, 28476498]; isobutanol [PMID 29432896].